EC 1.14.14.145: abieta-7,13-dien-18-ol hydroxylase

Reaction catalysed:
- abieta-7,13-dien-18-ol + 2 reduced [NADPH--hemoprotein reductase] + 2 O2 = abieta-7,13-dien-18-oate + 2 oxidized [NADPH--hemoprotein reductase] + 3 H2O + 3 H(+)
Other names: abietadienol hydroxylase; CYP720B1
Comments:
- A cytochrome P450 (heme-thiolate) protein.
- This enzyme catalyzes a step in the pathway of abietic acid biosynthesis.
- The activity has been demonstrated in cell-free stem extracts of Abies grandis (grand fir) and Pinus contorta (lodgepole pine), and the gene encoding the enzyme has been identified in Pinus taeda (loblolly pine).
- The recombinant enzyme catalyzes the oxidation of multiple diterpene alcohol and aldehydes, including levopimaradienol, isopimara-7,15-dienol, isopimara-7,15-dienal, dehydroabietadienol and dehydroabietadienal.
- It is not able to oxidize abietadiene.
- Formerly EC 1.14.13.109.
Class: Oxidoreductases (EC 1.-.-.-) > Acting on paired donors, with incorporation or reduction of molecular oxygen. The oxygen incorporated need not be derived from O2 (EC 1.14.-.-) > With reduced flavin or flavoprotein as one donor, and incorporation of one atom of oxygen (EC 1.14.14.-)
Rhea reactions: abieta-7,13-dien-18-ol + 2 reduced [NADPH--hemoprotein reductase] + 2 O2 = abieta-7,13-dien-18-oate + 2 oxidized [NADPH--hemoprotein reductase] + 3 H2O + 3 H(+) (RHEA:26221)
Cofactors recorded on its proteins: heme (1)

Swiss-Prot proteins (1 in 1 organisms):
- Pinus taeda (Loblolly pine): CYP720B1 (Q50EK6)
